MNXR161934: Phospholipid: diacylglycerol acyltransferase (16:0/20:5(5Z,8Z,11Z,14Z,17Z)/18:3(6Z,9Z,12Z))

Reaction: 1,2-Diacyl-sn-glycerol(16:0/20:5(5Z,8Z,11Z,14Z,17Z)) (MNXM1091517) + Phosphatidylcholine(16:1(9Z)/18:3(6Z,9Z,12Z)) (MNXM1093739) = 1-16:1(9Z)-2-lysophosphatidylcholine (MNXM1091650) + Triacylglycerol (16:0/20:5(5Z,8Z,11Z,14Z,17Z)/18:3(6Z,9Z,12Z)) (MNXM1094182)
Not balanced or not checked.
Compounds:
- 1,2-Diacyl-sn-glycerol(16:0/20:5(5Z,8Z,11Z,14Z,17Z)) (MNXM1091517; biggM:12dgr160205n3)
- Phosphatidylcholine(16:1(9Z)/18:3(6Z,9Z,12Z)) (MNXM1093739; biggM:pc1619Z183n6)
- 1-16:1(9Z)-2-lysophosphatidylcholine (MNXM1091650; biggM:1agpc161)
- Triacylglycerol (16:0/20:5(5Z,8Z,11Z,14Z,17Z)/18:3(6Z,9Z,12Z)) (MNXM1094182; biggM:tag160205n3183n6)

The same reaction in each source database:
- BiGG PLDAGAT_PALM_EPA_GLNA_PC_3_c (Phospholipid: diacylglycerol acyltransferase (16:0/20:5(5Z,8Z,11Z,14Z,17Z)/18:3(6Z,9Z,12Z))): 1-16:1(9Z)-2-lysophosphatidylcholine + Triacylglycerol (16:0/20:5(5Z,8Z,11Z,14Z,17Z)/18:3(6Z,9Z,12Z)) = 1,2-Diacyl-sn-glycerol(16:0/20:5(5Z,8Z,11Z,14Z,17Z)) + Phosphatidylcholine(16:1(9Z)/18:3(6Z,9Z,12Z))
